Type: metabolite

Targets:
1. Farnesoid X receptor-β [Nr1h5] (agonist; pEC50 5.0; mouse; PMID 12529392)
2. Liver X receptor-α [NR1H3] (agonist; pKi 5.5; human; PMID 16857673)
3. Liver X receptor-β [NR1H2] (agonist; pKi 5.8; human; PMID 16857673)

Ligand: desmosterol